MNXR119175: Protein-Npi-phosphohistidine-sugar phosphotransferase

Reaction: beta-D-fructose 1-phosphate [side 1] + an [HPr]-L-histidine [side 1] = beta-D-fructose [side 2] + an [HPr protein]-Npi-phospho-L-histidine [side 1]
Mass and charge balanced. Transport between compartments.
Compounds:
- beta-D-fructose 1-phosphate (MNXM1104787; chebi:138881), C6H11O9P, charge -2, SMILES O=P([O-])([O-])OC[C@@]1(O)O[C@H](CO)[C@@H](O)[C@@H]1O
- an [HPr]-L-histidine (MNXM162244; metacycM:Hpr-Histidine), C6H7N3O*2, charge 0, SMILES [*]N[C@@H](CC1=CNC=N1)C([*])=O
- beta-D-fructose (MNXM1364098; chebi:28645), C6H12O6, charge 0, SMILES OC[C@H]1O[C@](O)(CO)[C@@H](O)[C@@H]1O
- an [HPr protein]-Npi-phospho-L-histidine (MNXM162243; metacycM:Hpr-pi-phospho-L-histidines), C6H6N3O4P*2, charge -2, SMILES [*]N[C@@H](CC1=CN=CN1P(=O)([O-])[O-])C([*])=O
EC numbers: 2.7.1.202 (protein-N(pi)-phosphohistidine--D-fructose phosphotransferase)

The same reaction in each source database:
- MetaCyc RXN-15154 (Protein-Npi-phosphohistidine-sugar phosphotransferase; enzyme II of the phosphotransferase system): an [HPr protein]-Npi-phospho-L-histidine [inside] + beta-D-fructofuranose [outside] => beta-D-fructofuranose 1-phosphate [inside] + an [HPr]-L-histidine [inside]
